Curated chemical-gene interactions, Comparative Toxicogenomics Database
Organism: Mus musculus

The compound results in increased expression of protein:
- Cxcl2, Il1a (PMID 23178550)

The compound results in decreased activity of protein:
- Slc6a2 (PMID 17934728)

Interactions in context:
- [Formaldehyde co-treated with Benzene co-treated with Toluene co-treated with the compound] results in increased expression of CXCL15 protein (PMID 24733833)
- [Formaldehyde co-treated with Benzene co-treated with Toluene co-treated with the compound] results in decreased expression of IFNG (PMID 22863854)
- [Formaldehyde co-treated with Benzene co-treated with Toluene co-treated with the compound] affects the expression of IL6 (PMID 22863854)
- [Formaldehyde co-treated with Benzene co-treated with Toluene co-treated with the compound] results in decreased expression of MIR1187 mRNA (PMID 24733833)
- [Formaldehyde co-treated with Benzene co-treated with Toluene co-treated with the compound] results in decreased expression of MIR122 mRNA (PMID 24733833)
- [Formaldehyde co-treated with Benzene co-treated with Toluene co-treated with the compound] results in increased expression of MIR125A mRNA (PMID 24733833)
- [Formaldehyde co-treated with Benzene co-treated with Toluene co-treated with the compound] results in decreased expression of MIR125B-2 mRNA (PMID 24733833)
- [Formaldehyde co-treated with Benzene co-treated with Toluene co-treated with the compound] results in decreased expression of MIR140 mRNA (PMID 24733833)
- [Formaldehyde co-treated with Benzene co-treated with Toluene co-treated with the compound] results in decreased expression of MIR142 mRNA (PMID 24733833)
- [Formaldehyde co-treated with Benzene co-treated with Toluene co-treated with the compound] results in decreased expression of MIR150 mRNA (PMID 24733833)
- [Formaldehyde co-treated with Benzene co-treated with Toluene co-treated with the compound] results in decreased expression of MIR30B mRNA (PMID 24733833)
- [Formaldehyde co-treated with Benzene co-treated with Toluene co-treated with the compound] results in decreased expression of MIR3472 mRNA (PMID 24733833)
- [Formaldehyde co-treated with Benzene co-treated with Toluene co-treated with the compound] results in decreased expression of MIR34B mRNA (PMID 24733833)
- [Formaldehyde co-treated with Benzene co-treated with Toluene co-treated with the compound] results in decreased expression of MIR34C mRNA (PMID 24733833)
- [Formaldehyde co-treated with Benzene co-treated with Toluene co-treated with the compound] results in decreased expression of MIR431 mRNA (PMID 24733833)
- [Formaldehyde co-treated with Benzene co-treated with Toluene co-treated with the compound] results in decreased expression of MIR99B mRNA (PMID 24733833)
- [Formaldehyde co-treated with Benzene co-treated with Toluene co-treated with the compound] results in decreased expression of MIRLET7A-1 mRNA (PMID 24733833)
- [Formaldehyde co-treated with Benzene co-treated with Toluene co-treated with the compound] results in increased expression of NTF3 protein (PMID 22863854)
- [S-8 fuel co-treated with Benzene co-treated with Toluene co-treated with ethylbenzene co-treated with the compound co-treated with pseudocumene co-treated with Naphthalenes co-treated with phenylcyclohexane] results in increased expression of PTGS2 mRNA (PMID 17890764)
- [Ketamine co-treated with the compound] results in decreased activity of SLC6A2 protein (PMID 17934728)
- [Formaldehyde co-treated with Benzene co-treated with Toluene co-treated with the compound] results in decreased expression of TAC1 (PMID 22863854)
- TRPV1 protein affects the susceptibility to the compound (PMID 19159661)

Effects on cell and tissue processes:
- [Formaldehyde co-treated with Benzene co-treated with Toluene co-treated with the compound] results in decreased glutathione biosynthetic process, in Lung (PMID 24733833)
- [Formaldehyde co-treated with Benzene co-treated with Toluene co-treated with the compound] results in increased nitric oxide biosynthetic process, in Lung (PMID 24733833)

Compound: Xylenes (MeSH D014992)
